serine protease 27
KEGG ortholog K09628
Symbol: PRSS27
EC: 3.4.21.-

[Functional classification]
KEGG Orthology (KO) > Brite Hierarchies > Protein families: metabolism > Peptidases and inhibitors
Peptidases and inhibitors > Serine peptidases > Family S1: chymotrypsin family

[Genes in model organisms]
Homo sapiens (human): PRSS27
Mus musculus (house mouse): Prss27
Rattus norvegicus (rat): Prss27
Danio rerio (zebrafish): si:dkey-16l2.17, zgc:92313

[References]
Li W et al. The serine protease marapsin is expressed in stratified squamous epithelia and is up-regulated in the hyperproliferative epidermis of psoriasis and regenerating wounds. J Biol Chem 284:218-28 (2009) doi:10.1074/jbc.M806267200
